Enzyme: UDP-Gal:alpha-D-GlcNAc-diphosphoundecaprenol beta-1,3-galactosyltransferase
EC 2.4.1.303
Class: Transferases > Glycosyltransferases > Hexosyltransferases
Systematic name: UDP-alpha-D-galactose:N-acetyl-alpha-D-glucosaminyl-diphospho-ditrans,octacis-undecaprenol 3-beta-galactosyltransferase (configuration-inverting)
Also called: WbbD; WbbD beta3Gal-transferase; UDP-Gal:GlcNAc-R beta1,3-galactosyltransferase; UDP-Gal:GlcNAcalpha-pyrophosphate-R beta1,3-galactosyltransferase; UDP-Gal:GlcNAc-R galactosyltransferase

[Reaction]
* UDP-alpha-D-galactose + N-acetyl-alpha-D-glucosaminyl-diphospho-ditrans,octacis-undecaprenol = UDP + beta-D-Gal-(1->3)-alpha-D-GlcNAc-diphospho-ditrans,octacis-undecaprenol

[Reactions in KEGG]
* UDP-alpha-D-galactose + N-Acetyl-D-glucosaminyldiphosphoundecaprenol <=> UDP + beta-D-Gal-(1->3)-alpha-D-GlcNAc-diphospho-ditrans,octacis-undecaprenol (R10432)

[Substrates]
* UDP-alpha-D-galactose; N-acetyl-alpha-D-glucosaminyl-diphospho-ditrans,octacis-undecaprenol

[Products]
* UDP; beta-D-Gal-(1->3)-alpha-D-GlcNAc-diphospho-ditrans,octacis-undecaprenol

[Comment]
* The enzyme is involved in the the biosynthesis of the O-antigen repeating unit of Escherichia coli O7:K1 (VW187). Requires Mn2+. cf. EC 2.4.1.343, UDP-Gal:alpha-D-GlcNAc-diphosphoundecaprenol alpha-1,3-galactosyltransferase.

[Orthologs]
* UDP-Gal:alpha-D-GlcNAc-diphosphoundecaprenol beta-1,3-galactosyltransferase (wbbD, K18788)

[History]
* EC 2.4.1.303 created 2013, modified 2017

[References]
* Riley JG et al. The wbbD gene of E. coli strain VW187 (O7:K1) encodes a UDP-Gal: GlcNAc{alpha}-pyrophosphate-R {beta}1,3-galactosyltransferase involved in the biosynthesis of O7-specific lipopolysaccharide. Glycobiology 15:605-13 (2005) PMID:15625181
* Brockhausen I et al. Acceptor substrate specificity of UDP-Gal: GlcNAc-R beta1,3-galactosyltransferase (WbbD) from Escherichia coli O7:K1. Glycoconj J 25:663-73 (2008) PMID:18536883
